# delta10-Tetrahydrocannabinol
KEGG compound C22740
Also called: delta2-Tetrahydrocannabinol; 6a,7,8,9-Tetrahydro-6,6,9-trimethyl-3-pentyl-6H-dibenzo[b,d]pyran-1-ol

## Properties
  Formula: C21H30O2
  Exact mass: 314.2246
  Mol weight: 314.46

## Classification
  Narcotics and psychotropics in Japan [br08308.html] > Narcotics by Cabinet Order Article 1 (163 substances)

## Cross-references
  PubChem: 497620095
